Target: ADGRD1
Organism: Homo sapiens
Identifier: Q6QNK2
Protein name: Adhesion G protein-coupled receptor D1

Regulation collected from pathway and interaction resources:
ZNF263 (Zinc finger protein 263) regulates transcription of ADGRD1 [PAZAR, ReMap, DoRothEA confidence B; PMID 19887448]

Intercellular roles and location: adhesion, cell surface, extracellular, intracellular, matrix adhesion, plasma membrane, plasma membrane transmembrane, receptor, transmembrane